MNXR201969: reaction in the MetaNetX namespace

Reaction: diphosphate (MNXM11) + (2R,3S,11S)-aszonalenin (MNXM1377915) = dimethylallyl diphosphate (MNXM132) + (S)-benzodiazepinedione (MNXM1377916)
Mass and charge balanced.
Compounds:
- diphosphate (MNXM11; chebi:33019), HO7P2, charge -3, SMILES [H]OP(=O)([O-])OP(=O)([O-])[O-]
- (2R,3S,11S)-aszonalenin (MNXM1377915; chebi:192692), C23H23N3O2, charge 0, SMILES C=CC(C)(C)[C@]12C[C@H]3C([O-])=[NH+]C4=CC=CC=C4C(=O)N3[C@H]1NC1=CC=CC=C12
- dimethylallyl diphosphate (MNXM132; chebi:57623), C5H9O7P2, charge -3, SMILES CC(C)=CCOP(=O)([O-])OP(=O)([O-])[O-]
- (S)-benzodiazepinedione (MNXM1377916; chebi:192693), C18H15N3O2, charge 0, SMILES O=C1N[C@@H](CC2=CNC3=C2C=CC=C3)C(=O)NC2=C1C=CC=C2

The same reaction in each source database:
- Rhea 73723: (S)-benzodiazepinedione + dimethylallyl diphosphate = (2R,3S,11S)-aszonalenin + diphosphate
